Organism: Mycoplasmopsis agalactiae (strain NCTC 10123 / CIP 59.7 / PG2) (Mycoplasma agalactiae)

Member: tRNA (guanine-N(7)-)-methyltransferase, gene trmB (MAG6780), UniProt A5IZB9, EC 2.1.1.33
  guanosine(46) in tRNA + S-adenosyl-L-methionine = N(7)-methylguanosine(46) in tRNA + S-adenosyl-L-homocysteine [RHEA:42708]
  Evidence for the pathway: by sequence model

Pathway: N(7)-methylguanine-tRNA biosynthesis (trna modification) in Mycoplasmopsis agalactiae (strain NCTC 10123 / CIP 59.7 / PG2) (Mycoplasma agalactiae).
